Slit diaphragm maintenance requires dynamic clathrin-mediated endocytosis facilitated by AP-2, Lap, Aux and Hsc70-4 in nephrocytes
Slit diaphragm maintenance requires dynamic clathrin-mediated endocytosis facilitated by AP-2, Lap, Aux and Hsc70-4 in nephrocytes. Luyao Wang, et al. Cell Biosci. 2021;11:83. PMC8111712, F8

Schematic representation of slit diaphragm protein endocytosis and recycling pathway. In the Drosophila nephrocyte, plasma membrane invaginates to form lacuna channels (LC). Slit diaphragm (SD) forms at the mouth of these invaginations. The left dashed box indicates the process of slit diaphragm protein endocytosis through the clathrin-mediated endocytosis (CME) pathway. The slit diaphragm proteins at the cell membrane are recognized by the AP-2 complex or other adaptor proteins. Then the AP-2 complex recruits the clathrin complex and like-AP180 (Lap) adaptor to assemble the clathrin coat. Subsequently Shibire (Shi) mediates fission of the endocytic pit from the cell membrane. The clathrin-coated vesicles are later disassembled by auxilin (Aux) and Hsc70-4, releasing AP-2, clathrin and Shi for the next cycle of endocytosis. The uncoated vesicles enter the Rab5-positive early endosome (EE). The slit diaphragm protein cargo is sorted into the Rab11-dependent recycling endosome (RE). Rab11 recruits the exocyst complex to tether the recycling endosome to the cell membrane. The two membranes fuse and the slit diaphragm proteins recycle back to the cell membrane to facilitate assembly of the slit diaphragm structure. The right dashed box indicates slit diaphragm protein endocytosis through the clathrin-independent endocytosis (CIE) pathway, the exact route of which is not clear, which is indicated by the question mark

Candidate Drosophila melanogaster genes, from OCR of the figure and alias matching: aux, Hsc70-4, shi, lap, Rab5, Rab11
